Relations of Homo sapiens FUBP1 in PhosphoSitePlus, through Pathway Commons

FUBP1 has its phosphorylation controlled by SRC [PMID 15592455, 17360941, 18698806, 20090780, 20562096, 21983960 and 3 more].